Scheme of defence responses activated by tomato (Solanum lycopersicum) in the presence of a complex native soil microbiota
Not only priming: Soil microbiota may protect tomato from root pathogens. Matteo Chialva, et al. Plant Signal Behav. 2018;13(8):e1464855. PMC6149515, F2

Scheme of defence responses activated by tomato (Solanum lycopersicum) in the presence of a complex native soil microbiota. (1) According to the models proposed by Chialva et al., in native soils microbial-associated molecular patterns (MAMPs) such as flagellin (flg22) and chitin are perceived by tomato plant. Those events elicit the PTI pathway (Plant-triggered Immunity) as a first defence level with the activation of calcium signalling (CNGCs, cyclic nucleotide-gated channels; CaM/CaM-like (CML), calmodulin-like proteins; CDPKs, calcium-dependent protein kinases) and WRKY transcription factors. This brings to the downstream activation of pathogenesis-related proteins genes (PR), such as PR1, and to cell-wall fortification and lignin synthesis. (2) Since PTI-related defence is elicited, a “continuative priming” by soil microbiota components occurs, maintaining plant defence active. (3) When plant is attacked by Fusarium oxysporum f. sp lycopersici (FOL) the plant is already primed and activates stronger ETI (Effector-triggered Immunity) defence. In both genotypes, effectors are strongly perceived (e.g. by RIN4): only in the FOL-resistant one a specific resistance mediated by I-2 is activated leading to the activation of the downstream ETI responses (such as UDP upregulation). However, in the susceptible genotype even if I-2 upregulation was not observed, FOL-suppressive soil induced the activation of downstream ETI pathway with the upregulation of a marker UDP gene.
